PURB (purine-rich element binding protein B)
Signalling relations curated in SPIKE. Organism: Homo sapiens.

Upstream: ATM regulates (effect not stated) PURB by phosphorylation. Homolog of Mice gene Purb ID 19291 [Matsuoka 2007, PMID 17525332]